Reactions and enzymes of one metabolic pathway
- squalene-hopene cyclase (EC 5.4.99.17); Lanosterol synthase (EC 5.4.99.7) [Homo sapiens LSS; Mus musculus Lss; Saccharomyces cerevisiae S288C ERG7; Arabidopsis thaliana LAS1]: (3S)-2,3-epoxy-2,3-dihydrosqualene = lanosterol
   note: natural substrates
   ids: KEGG R03199; MetaCyc LANOSTEROL-SYNTHASE-RXN; SABIO-RK 3027; BRENDA BR254
Gene names in square brackets are Swiss-Prot proteins with that EC number.

Pathway: lanosterol biosynthesis (MetaCyc pathway; reactions matched in BKMS-react)